Organism: Escherichia coli K-12
Cofactors: Manganese
EC: 4.1.1.-
Copies in the complex: 6

Function:
Involved in carboxy-lyase activity. Catalyzes the decarboxylation of 3-octaprenyl-4-hydroxy benzoate to 2-octaprenylphenol.

Reactions catalysed:
3-Octaprenyl-4-hydroxybenzoate + Hydrogen Ion => Carbon dioxide + 2-Octaprenylphenol

Enzyme or complex: 3-octaprenyl-4-hydroxybenzoate carboxy-lyase (ubiD, UniProt P0AAB4)